# Tnfsf18
Organism: Mus musculus
Protein name: Tumor necrosis factor ligand superfamily member 18

Receptors in cell-cell communication lists:
- Tnfrsf18 (Tumor necrosis factor receptor superfamily member 18): listed by Baccin 2020, Cain 2020, CellChatDB v2, CellTalkDB, ConnectomeDB2025, LIANA mouse consensus, NicheNet v1, OmniPath ligrecextra, Skelly 2018, Yuzwa 2016; GITRL signalling; secreted signaling; KEGG: mmu04060; inferred from the human pair; stimulation; Cytokine; membrane ligand; curators' verdict: not expressed; PMID 18182486, 10037686, 10074428, 18040044, 18378892, 35256819, 11239407, 33654081